Possible Homo sapiens genes, matched automatically to the figure's text: MICE, LCN2, JAK3, STAT3, CX3CR1

Caption: The schematic diagram regarding key parts of this study. Lcn2 knockout promoted microglia transformation to the M2 phenotype and enhanced OPCs differentiation. Mechanistically, Lcn2 knockout might affect Gdf-1 secretion in BV2 cells by modulating the JAK/STAT signaling pathway
Paper: Microglial Lcn2 knockout enhances chronic intracerebral hemorrhage recovery by restoring myelin and reducing inflammation. Li Wang, et al. Theranostics. 2025;15(10). PMC11984404, F9
Pathway figure: Schematic diagram regarding key parts of this study
